fenproporex
Homo sapiens, Comparative Toxicogenomics Database, MeSH C026013

Interactions in context:
- CYP1A2 protein results in decreased alkylation of fenproporex (PMID 15294457)
- CYP2B6 protein results in decreased alkylation of fenproporex (PMID 15294457)
- CYP2D6 protein results in decreased alkylation of fenproporex (PMID 15294457)
- CYP3A4 protein results in decreased alkylation of fenproporex (PMID 15294457)
